Reaction: PMF (MNXM01) [side 1] + 6G,6-kestotetraose (MNXM15009) [side 2] = PMF (MNXM01) [side 2] + 6G,6-kestotetraose (MNXM15009) [side 1]
Mass and charge balanced. Transport between compartments.
Compounds:
- PMF (MNXM01; mnx:PMF), H, charge 1, SMILES [H+]
- 6G,6-kestotetraose (MNXM15009; metacycM:CPD-2281), C24H42O21, charge 0, SMILES OC[C@H]1O[C@@](CO)(OC[C@H]2O[C@@](CO)(OC[C@H]3O[C@H](O[C@]4(CO)O[C@H](CO)[C@@H](O)[C@@H]4O)[C@H](O)[C@@H](O)[C@@H]3O)[C@@H](O)[C@@H]2O)[C@@H](O)[C@@H]1O

The same reaction in each source database:
- ModelSEED: H+ [inside] + 6G,6-kestotetraose [outside] = H+ [outside] + 6G,6-kestotetraose [inside]

Names: TRANS-RXNAVI-27596.ce.brachyexp.CPD-2281_CPD-2281

Source identifiers: ModelSEED rxn29833
MetaNetX MNXR179018
